A KEGG ortholog group

Functional classification
* KEGG Orthology (KO) > Brite Hierarchies > Protein families: genetic information processing > Transcription factors
* Transcription factors > Eukaryotic type > Zinc finger > Cys2His2 BTB-ZF factors

Name of this ortholog: B-cell CLL/lymphoma 6 member B protein
KEGG ortholog K22648
Symbol: BCL6B

Genes in model organisms
* Homo sapiens (human): BCL6B
* Mus musculus (house mouse): Bcl6b
* Rattus norvegicus (rat): Bcl6b
* Danio rerio (zebrafish): bcl6b

References
* Sakashita C et al. Cloning and characterization of the human BAZF gene, a homologue of the BCL6 oncogene. Biochem Biophys Res Commun 291:567-73 (2002) doi:10.1006/bbrc.2002.6481
